Thiamine diphosphate biosynthesis in Pelotomaculum thermopropionicum (strain DSM 13744 / JCM 10971 / SI)

Class: Cofactor biosynthesis

Member: Phosphomethylpyrimidine synthase, gene thiC (PTH_0644), UniProt A5D4K5, EC 4.1.99.17
  5-amino-1-(5-phospho-beta-D-ribosyl)imidazole + S-adenosyl-L-methionine = 4-amino-2-methyl-5-(phosphooxymethyl)pyrimidine + CO + 5'-deoxyadenosine + formate + L-methionine + 3 H(+) [RHEA:24840]
  Cofactors: [4Fe-4S] cluster
  Evidence for the pathway: by sequence model
Member: Thiazole synthase, gene thiG (PTH_0640), UniProt A5D4K1, EC 2.8.1.10
  [ThiS sulfur-carrier protein]-C-terminal-Gly-aminoethanethioate + 2-iminoacetate + 1-deoxy-D-xylulose 5-phosphate = [ThiS sulfur-carrier protein]-C-terminal Gly-Gly + 2-[(2R,5Z)-2-carboxy-4-methylthiazol-5(2H)-ylidene]ethyl phosphate + 2 H2O + H(+) [RHEA:26297]
  Location: Cytoplasm
  Function: Catalyzes the rearrangement of 1-deoxy-D-xylulose 5-phosphate (DXP) to produce the thiazole phosphate moiety of thiamine. Sulfur is provided by the thiocarboxylate moiety of the carrier protein ThiS. In vitro, sulfur can be provided by H(2)S.
  Evidence for the pathway: by sequence model

Sub-pathway: thiamine phosphate from 4-amino-2-methyl-5-diphosphomethylpyrimidine and 4-methyl-5-(2-phosphoethyl)-thiazole
Step 1 of 1: Thiamine-phosphate synthase, gene thiE (PTH_0643), UniProt A5D4K4, EC 2.5.1.3
  2-[(2R,5Z)-2-carboxy-4-methylthiazol-5(2H)-ylidene]ethyl phosphate + 4-amino-2-methyl-5-(diphosphooxymethyl)pyrimidine + 2 H(+) = thiamine phosphate + CO2 + diphosphate [RHEA:47844]
  2-(2-carboxy-4-methylthiazol-5-yl)ethyl phosphate + 4-amino-2-methyl-5-(diphosphooxymethyl)pyrimidine + 2 H(+) = thiamine phosphate + CO2 + diphosphate [RHEA:47848]
  4-methyl-5-(2-phosphooxyethyl)-thiazole + 4-amino-2-methyl-5-(diphosphooxymethyl)pyrimidine + H(+) = thiamine phosphate + diphosphate [RHEA:22328]
  Cofactors: Mg(2+)
  Function: Condenses 4-methyl-5-(beta-hydroxyethyl)thiazole monophosphate (THZ-P) and 2-methyl-4-amino-5-hydroxymethyl pyrimidine pyrophosphate (HMP-PP) to form thiamine monophosphate (TMP).
  Evidence for the pathway: by sequence model
